burnettiene A biosynthetic gene cluster (FunBGCs FBGC00611)

Organism: Aspergillus burnettii FRR 5400
Core enzymes: HR-PKS

Genes, in cluster order
- bueA (ETB97_004590; KAF5858310.1; 2585 aa, -): polyketide synthase BueA
- bueB (ETB97_004591; KAF5858311.1; 356 aa, +): trans-acting enoylreductase BueB
- bueE (ETB97_004592; KAF5858312.1; 532 aa, +): cytochrome P450 monooxygenase BueE
- bueD (ETB97_004593; KAF5858313.1; 386 aa, +): isomerase BueD
- bueC (ETB97_004594; KAF5858314.1; 250 aa, -): thioesterase BueC
- bueR (ETB97_004595; KAF5858315.1; 448 aa, -): transcription factor BueR
- bueF (ETB97_004596; KAF5858316.1; 283 aa, +): methyltransferase BueF
- bueG (ETB97_004597; KAF5858317.1; 563 aa, -): major facilitator superfamily transporter BueG

References: PMID 34714309, doi:10.1039/d1ob01766g